Transcription factor: shn (schnurri)
Organism: Drosophila melanogaster
Source: DroID transcription factor to gene interactions

Targets from REDfly-18-JAN-11 (1):
Ubx

Targets from modENCODE-24-JAN-11 (95):
- Ama (Amalgam)
- AP-2alpha (Adaptor Protein complex 2, alpha subunit)
- ASPP (Ankyrin-repeat, SH3-domain, and Proline-rich-region containing Protein)
- ato (atonal)
- blot (bloated tubules)
- BobA (Brother of Bearded A)
- Brd (Bearded)
- brk (brinker)
- btsz (bitesize)
- CG10035 (uncharacterized protein)
- CG11018 (uncharacterized protein)
- CG12420 (uncharacterized protein)
- CG12986 (uncharacterized protein)
- CG13465 (uncharacterized protein)
- CG13713 (uncharacterized protein)
- CG13894 (uncharacterized protein)
- CG14111 (uncharacterized protein)
- CG14427 (uncharacterized protein)
- CG14561 (uncharacterized protein)
- CG15480 (uncharacterized protein)
- CG16813 (uncharacterized protein)
- CG16815 (uncharacterized protein)
- CG18132 (uncharacterized protein)
- CG7656 (uncharacterized protein)
- CG7884 (uncharacterized protein)
- CG8112 (uncharacterized protein)
- CG9837 (uncharacterized protein)
- CheA84a (Chemosensory protein A 84a)
- cic (capicua)
- CycT (Cyclin T)
- dan (distal antenna)
- Def (Defensin)
- disco (disconnected)
- dpp (decapentaplegic)
- E(spl)m4-BFM (Enhancer of split m4, Bearded family member)
- E(spl)malpha-BFM (Enhancer of split malpha, Bearded family member)
- ebi (ebi)
- ec (echinus)
- Edg78E (Ecdysone-dependent gene 78E)
- egr (eiger)
- Elba2 (Early boundary activity 2)
- FBgn0001981
- FBgn0033359
- ftz (fushi tarazu)
- GalT1 (beta1,3-galactosyltransferase 1)
- GstD11 (Glutathione S transferase D11)
- gt (giant)
- halo (halo)
- ham (hamlet)
- how (held out wings)
- hry (hairy)
- insv (insensitive)
- jbug (jitterbug)
- kmr (kramer)
- ktub (king tubby)
- link (link)
- magu (magu)
- MFS14 (Major Facilitator Superfamily Transporter 14)
- Nek2 (Nek2)
- nonC (no-on-and-no-off transient C)
- Nrt (Neurotactin)
- Ocho (ocho)
- olf413 (olf413)
- pbl (pebble)
- phtm (phantom)
- phyl (phyllopod)
- Ptr (Patched-related)
- RhoGAP71E (Rho GTPase activating protein at 71E)
- S (Star)
- sca (scabrous)
- SdhAL (Succinate dehydrogenase, subunit A (flavoprotein)-like)
- seq (sequoia)
- shn (schnurri)
- shot (short stop)
- sick (sickie)
- sisA (sisterless A)
- siz (schizo)
- sll (slalom)
- sm (smooth)
- SNCF (SoxNeuro Co-Factor)
- sob (sister of odd and bowl)
- SoxN (SoxNeuro)
- spri (sprint)
- Svil (Supervillin)
- tio (tiptop)
- tkv (thickveins)
- tld (tolloid)
- tll (tailless)
- toc (toucan)
- Tom (Twin of m4)
- tutl (turtle)
- uif (uninflatable)
- wech (wech)
- wntD (wnt inhibitor of Dorsal)
- zen (zerknullt)
